# A0A2R8W6P0
Organism: Mus musculus

Ligands in cell-cell communication lists:
1. B1AVK5: listed by OmniPath ligrecextra; PMID 32196115
2. Col4a1 (Collagen alpha-1(IV) chain): listed by OmniPath ligrecextra; PMID 32196115
3. Col4a3 (Collagen alpha-3(IV) chain): listed by OmniPath ligrecextra; PMID 10493512
4. Col4a4 (Collagen alpha-4(IV) chain): listed by OmniPath ligrecextra; PMID 32196115
5. Comp (Cartilage oligomeric matrix protein): listed by OmniPath ligrecextra; stimulation; PMID 20033473
6. Q63ZW6: listed by OmniPath ligrecextra; PMID 32196115
7. Q80YQ1: listed by OmniPath ligrecextra; stimulation; PMID 11980922, 8550562, 10397731, 15842360, 9169439
8. Thbs2 (Thrombospondin-2): listed by OmniPath ligrecextra; stimulation; PMID 8550562
9. Thbs3 (Thrombospondin-3): listed by OmniPath ligrecextra; stimulation
10. Thbs4 (Thrombospondin-4): listed by OmniPath ligrecextra; stimulation
11. Vtn (Vitronectin): listed by OmniPath ligrecextra; PMID 32196115